Organism: Homo sapiens

Regulation collected from pathway and interaction resources:
1. Signalling regulators without a cited paper, each activates [this gene product]: PPARA, PPARG, RXRA, RXRB, RXRG [Wang]
2. AR (Androgen receptor) regulates transcription of [this gene product] [HTRIdb; PMID 20610535]
3. CREB1 (Cyclic AMP-responsive element-binding protein 1) induces transcription of [this gene product] [ExTRI, NTNU.Curated, Pavlidis2021; PMID 23376217]
4. MYC (Myc proto-oncogene protein) represses transcription of [this gene product] [TFactS; PMID 11085504]
5. SP1 (Transcription factor Sp1) induces transcription of [this gene product] [ExTRI, Pavlidis2021; PMID 23376217]
6. hsa-miR-205-5p targets the mRNA of [this gene product] [miRTarBase; PMID 24576478]
7. hsa-miR-211 targets the mRNA of [this gene product] [miRTarBase; PMID 32859232]

Intercellular roles and location: intracellular, plasma membrane, transmembrane, transmembrane predicted

Target: ACSL4
Identifier: O60488
Protein name: Long-chain-fatty-acid--CoA ligase 4